Salb-GEM: Thiamine metabolism
Organism: Streptomyces albus J1074
2 reactions and 2 genes.
The model file names no subsystems; reactions are grouped by the subsystem or pathway that their identifiers have in BiGG, VMH, KEGG or MetaCyc, so a group may be only a fragment of its pathway.

1. 4-amino-5-hydroxymethyl-2-methylpyrimidine synthetase
   5-amino-1-(5-phospho-D-ribosyl)imidazole + 2 H+ => 4-Amino-5-hydroxymethyl-2-methylpyrimidine + Glycolaldehyde + Phosphate  (cytoplasm)
   Genes: XNR_2941
   Note: Included by getModelFromHomology

2. thiamin monophosphate phosphohydrolase, EC 3.1.3.1, 3.1.3.100, 3.1.3.2
   H2O + Thiamin monophosphate <=> Phosphate + Thiamin  (cytoplasm)
   Genes: XNR_1589
   Note: Additional reactions based on new genes from KEGG

Genes: XNR_2941, XNR_1589